Organism: Deferribacter desulfuricans (strain DSM 14783 / JCM 11476 / NBRC 101012 / SSM1)

Sub-pathway: O-acetyl-L-homoserine from L-homoserine
Step 1 of 1: Homoserine O-acetyltransferase, gene metXA (DEFDS_1867), UniProt D3P9D1, EC 2.3.1.31
  L-homoserine + acetyl-CoA = O-acetyl-L-homoserine + CoA [RHEA:13701] PMID:28581482
  Location: Cytoplasm
  Function: Transfers an acetyl group from acetyl-CoA to L-homoserine, forming acetyl-L-homoserine.
  Evidence for the pathway: by sequence model

Pathway: L-methionine biosynthesis via de novo pathway (amino-acid biosynthesis) in Deferribacter desulfuricans (strain DSM 14783 / JCM 11476 / NBRC 101012 / SSM1).
